A compound

## Properties
  Formula: C6H12Cl2O
  Exact mass: 170.0265
  Mol weight: 171.06

This compound is Bis(2-chloro-1-methylethyl)ether.
KEGG compound C19350
Also called: DCIP

## Cross-references
  CAS: 108-60-1
  PubChem: 124490022
  ChEBI: 82409
